Possible Homo sapiens genes, matched automatically to the figure's text: EGFR, PIK3CA, PIK3CB, PDK1, PIK3CG, PTEN, PIK3CD, TSC2, TSC1, RHEB, PRKAA2, PRKAA1, RICTOR, EIF4EBP1, EIF4E

Caption: Frequent genetic alterations of PI3K/mTOR signaling pathway in HNSCC. Data was extracted from the HNSCC Cancer Genome Anatomy (TCGA) effort, including 428 HPV(−) and 76 HPV(+) HNSCC samples. Alterations identified in each key gene are shown, percentages outside and inside parentheses represent HPV(−) and HPV(+) samples, respectively. Red represents oncogene mutations and amplifications, and green represents tumor suppressor gene mutations and copy losses (copy loss refers to homozygous and heterozygous deletion of genes)
Paper: mTOR co-targeting strategies for head and neck cancer therapy. Zhiyong Wang, et al. Cancer Metastasis Rev. 2017;36(3):491-502. PMC5613059, F1
Pathway figure: Frequent genetic alterations of PI3K/mTOR signaling pathway in HNSCC
